Reaction: nitrite (MNXM107) + an aldehyde (MNXM277) + H2O2 (MNXM732620) = O2 (MNXM735438) + a nitroalkane + H2O (WATER)
Not balanced or not checked.
Compounds:
- nitrite (MNXM107; chebi:16301), NO2, charge -1, SMILES O=N[O-]
- an aldehyde (MNXM277; chebi:17478), CHO*, charge 0, SMILES [*]C=O
- H2O2 (MNXM732620; chebi:16240), H2O2, charge 0, SMILES [H]OO[H]
- O2 (MNXM735438; chebi:15379), O2, charge 0, SMILES O=O
- a nitroalkane (named as in the source reaction)
- H2O (WATER; mnx:WATER), H2O, charge 0, SMILES [H]O[H]

The same reaction in each source database:
- KEGG: Nitroalkane + H2O + Oxygen <=> Aldehyde + Nitrite + Hydrogen peroxide

Names: nitroalkane:oxygen oxidoreductase; nitroalkane oxidase
EC numbers: 1.7.3.1 (nitroalkane oxidase)
Source identifiers: KEGG R10388
MetaNetX MNXR113733
